Trifluperidol (USAN/INN)
KEGG drug D02625
Also called: Triperidol (TN)

Properties:
- Formula: C22H23F4NO2
- Exact mass: 409.1665
- Mol weight: 409.42

Efficacy:
- Antipsychotic, Neuroleptic, Dopamine D2 receptor antagonist

Targets:
- DRD2

Pathways of the targets:
- Neuroactive ligand-receptor interaction (hsa04080)
- Dopaminergic synapse (hsa04728)

Interactions:
- Drug interaction

Class:
- Neuropsychiatric agent
- DG01478  Dopamine antagonist
- DG01474  Dopamine D2-receptor antagonist
- DG03200  Antipsychotic agent
- DG01940  Butyrophenone derivative

Classification:
- Anatomical Therapeutic Chemical (ATC) classification > N NERVOUS SYSTEM > N05 PSYCHOLEPTICS > N05A ANTIPSYCHOTICS > N05AD Butyrophenone derivatives > N05AD02 Trifluperidol
- Drug groups > Neuropsychiatric agent > DG01478  Dopamine antagonist > DG01474  Dopamine D2-receptor antagonist > DG00886  Trifluperidol
- Drug groups > Neuropsychiatric agent > DG03200  Antipsychotic agent > DG01940  Butyrophenone derivative > DG00886  Trifluperidol
- Target-based classification of drugs > G Protein-coupled receptors > Rhodopsin family > Dopamine > DRD2

Comment:
- Butyrophenone derivative
- ATC code: N05AD02
- Chemical structure group: DG00886

Cross-references:
- CAS: 749-13-3
- PubChem: 17396795
- LigandBox: D02625
- NIKKAJI: J6.962K
